Pathway: CMP-3-deoxy-D-manno-octulosonate biosynthesis
Organism: Aquifex aeolicus (strain VF5)

Class: Nucleotide-sugar biosynthesis

Sub-pathway: CMP-3-deoxy-D-manno-octulosonate from 3-deoxy-D-manno-octulosonate and CTP
Step 1 of 1: 3-deoxy-manno-octulosonate cytidylyltransferase, gene kdsB (aq_692), UniProt O66914, EC 2.7.7.38
  3-deoxy-alpha-D-manno-oct-2-ulosonate + CTP = CMP-3-deoxy-beta-D-manno-octulosonate + diphosphate [RHEA:23448]
  Location: Cytoplasm
  Evidence for the pathway: by sequence model
